fenoxaprop ethyl
Mus musculus, Comparative Toxicogenomics Database, MeSH C416661

Effects on cell and tissue processes:
- fenoxaprop ethyl results in decreased actin filament organization, in Oocytes (PMID 31265864)
- Melatonin inhibits the reaction [fenoxaprop ethyl results in decreased actin filament organization], in Oocytes (PMID 31265864)
- fenoxaprop ethyl results in decreased binding of sperm to zona pellucida, in Oocytes (PMID 31265864)
- Melatonin inhibits the reaction [fenoxaprop ethyl results in decreased binding of sperm to zona pellucida], in Oocytes (PMID 31265864)
- fenoxaprop ethyl affects meiosis I cytokinesis, in Oocytes (PMID 31265864)
- [fenoxaprop ethyl affects meiosis I cytokinesis] which results in decreased polar body extrusion after meiotic divisions, in Oocytes (PMID 31265864)
- Melatonin inhibits the reaction [fenoxaprop ethyl affects meiosis I cytokinesis], in Oocytes (PMID 31265864)
- Melatonin inhibits the reaction [[fenoxaprop ethyl affects meiosis I cytokinesis] which results in decreased polar body extrusion after meiotic divisions], in Oocytes (PMID 31265864)
- fenoxaprop ethyl results in decreased meiotic spindle organization, in Oocytes (PMID 31265864)
- Melatonin inhibits the reaction [fenoxaprop ethyl results in decreased meiotic spindle organization], in Oocytes (PMID 31265864)
- fenoxaprop ethyl results in increased negative regulation of histone H3-K27 trimethylation, in Oocytes (PMID 31265864)
- Melatonin inhibits the reaction [fenoxaprop ethyl results in increased negative regulation of histone H3-K27 trimethylation], in Oocytes (PMID 31265864)
- fenoxaprop ethyl results in increased negative regulation of histone H3-K9 dimethylation, in Oocytes (PMID 31265864)
- Melatonin inhibits the reaction [fenoxaprop ethyl results in increased negative regulation of histone H3-K9 dimethylation], in Oocytes (PMID 31265864)
- fenoxaprop ethyl results in increased positive regulation of apoptotic process, in Oocytes (PMID 31265864)
- Melatonin inhibits the reaction [fenoxaprop ethyl results in increased positive regulation of apoptotic process], in Oocytes (PMID 31265864)
- fenoxaprop ethyl results in increased positive regulation of reactive oxygen species biosynthetic process, in Oocytes (PMID 31265864)
- Melatonin inhibits the reaction [fenoxaprop ethyl results in increased positive regulation of reactive oxygen species biosynthetic process], in Oocytes (PMID 31265864)
